MNXR196541: ribulokinase

Reaction: lyxose + ATP = H(+) + ADP + L(or D)-ribulose 5-phosphate
Mass and charge balanced.
EC numbers: 2.7.1.16 (ribulokinase)

The same reaction in each source database:
- MetaCyc RIBULOKIN-RXN: ATP + ribulose = ADP + L(or D)-ribulose 5-phosphate + H+
